Ortholog: glucosyltransferase
KEGG ortholog K25889
Symbol: aceQ

Pathways
Exopolysaccharide biosynthesis (map00543)
